Automatic matches of the figure's words to Homo sapiens gene names (unchecked): PGP, ABCG2, ABCC2, SLC22A2, SLC47A1, SLC47A2, SLC22A4, SLC22A5

Caption: Pathway of renal creatinine transport via efflux transporters SLC22A2 and SLC47A1 over the proximal tubular cell membranes from blood to urine.Abbreviations: ABC, ATP-binding cassette; SLC, solute carrier; Pgp, P-glycoprotein; ABCG2, breast cancer resistance protein; ABCC2, multidrug resistance protein; SLC47A1, multidrug and toxin extrusion protein 1; SLC47A2, multidrug and toxin extrusion protein 2; SLC22A4, organic cation/ergothioneine transporter 1; SLC22A5, organic cation/ergothioneine transporter 2; SLC22A2, organic cation transporter 2.
Paper: Clinical use of cobicistat as a pharmacoenhancer of human immunodeficiency virus therapy. Nils von Hentig. HIV AIDS (Auckl). 2016;8:1-16. PMC4694690, F1
Pathway figure: Clinical use of cobicistat as a pharmacoenhancer of human immunodeficiency virus therapy
